Developmental Lineage of Pancreatic Ductal Cells

Organism: Homo sapiens
Source: Reactome R-HSA-9925563

Parent pathway: Developmental Cell Lineages of the Exocrine Pancreas

Ductal epithelial cells line the pancreatic ducts in a single layer, changing the shape as ducts increase in size from cuboidal, through low columnar, to high columnar epithelium (Liggitt and Dintzis, “Pancreas”, pp. 241-250). Ductal epithelial cells may have cilia or microvilli on their apical surface (Liggitt and Dintzis, “Pancreas”, pp. 241-250). Besides ductal epithelial cells, main pancreatic ducts sometimes include goblet cells (Liggitt and Dintzis, “Pancreas”, pp. 241-250).
Ductal epithelial cells develop from bipotent pancreatic trunk progenitor cells, which also give rise to endocrine progenitors and are derived from the primary multipotent pancreatic progenitor cells (reviewed in Shih et al. 2013, Jennings et al. 2015).
References, PMID: 26395141, 23909279

Steps in order:

Step 1: Primary multipotent pancreatic progenitor cell produces trunk bipotent pancreatic progenitor cell
The primary multipotent pancreatic progenitor cells (MPCs) are initially undifferentiated and can give rise to both tip and trunk progenitor cells (reviewed in Jennings et al. 2015). Trunk progenitor cells are also known as bipotent pancreatic progenitor cells (bi-PPs) as they give rise to duct cells and endocrine progenitors (reviewed in Jennings et al. 2015).
As development progresses, at Carnegie stage CS19 (45-47 days post-conception, corresponding to post-conception week PCW7 or gestation week GW9) in humans, trunk MPCs located in the central trunks of the developing, branching pancreas, lose GATA4 expression but retain expression of FOXA2, NKX6-1, PDX1, and SOX9 (Jennings et al. 2013, reviewed in Jennings et al. 2015). GATA6 expression likely persists in trunk progenitors, as GATA6 is detected in endocrine progenitors (Shi et al. 2017, Chia et al. 2019), but the evidence specifically linking GATA6 to the bipotent state of human pancreatic progenitors is lacking. Characteristically, PTF1A expression in trunk progenitors is downregulated/undetectable (Villani et al. 2019; Olaniru et al. 2023). Based on a mouse pancreatic development study, Nkx6-1 and Ptf1a function as antagonistic lineage determinants forming a genetic switch for trunk/ductal/endocrine lineage and tip/acinar lineage, respectively (Schaffer et al. 2010), which is corroborated by mathematical modeling of pancreatic progenitor fate (Wang et al. 2020). Nkx6-2 can partially compensate for Nkx6-1 in promoting trunk/ductal/endocrine cell fate (Schaffer et al. 2010). HES1, a downstream target of Notch signaling that plays a role in repressing the PTF1A gene, is expressed in trunk progenitors (Mamidi et al. 2018; Olaniru et al. 2023) and helps to maintain their bipotent state (Mamidi et al. 2018). Expression of HES1 and NOTCH1 in pancreatic trunk progenitors may be stimulated by the complex of TEAD4 and YAP1, which are regulated by the HIPPO signaling pathway (Mamidi et al. 2018). Interaction of trunk bipotent progenitors with the extracellular matrix (ECM) determines whether they will maintain their bipotent state, eventually committing to the ductal cell fate, or whether they will assume the endocrine fate (Mamidi et al. 2018). Based on a study with human embryonic stem cell (hESC)-derived pancreatic progenitors, an ECM enriched for fibronectin and vitronectin promotes a spread-out cell morphology, maintenance of integrin alpha5-beta1 expression, activation of FAK kinase, nuclear YAP1 localization, and HES1 expression (Mamidi et al. 2018). By single-cell RNA sequencing (scRNA-seq)-based analysis of embryonic human pancreas from post-conception weeks (PCW) 4 to 11, the pancreatic ductal lineage, besides HES1, also expresses high levels of HES4 and HEY1, with HES4 expression increasing going from early trunk to ductal cells (Ma et al. 2023). NOTCH signaling, through NOTCH1, NOTCH2, and NOTCH3 expressed in trunk and duct cells, may be activated by NOTCH ligands DLK1 and JAG1 expressed by fibroblasts and pericytes in the developing pancreas (Ma et al. 2023). Yap1 gene deletion in mouse pancreatic epithelium leads to pancreatic hypoplasia and hypoglycemia due to increased endocrinogenesis associated with the depletion of bipotent trunk progenitors (Mamidi et al. 2018). An ECM enriched for laminin and collagen reduces integrin alpha5-beta1 expression, reduces FAK phosphorylation, and downregulates nuclear YAP1 in hESC-derived bipotent trunk progenitors (Mamidi et al. 2018). A pattern of laminin deposition in the developing mouse pancreas also suggest that laminin likely acts as an inducer of endocrine differentiation (Mamidi et al. 2018). In spread-out cells that maintain their bipotency and commit to the ductal lineage, the protein levels of NKX6-1 and PDX1 become low (Mamidi et al. 2018). YAP1 protein expression is maintained in the nuclei of mouse ductal cells (Cebola et al. 2015).
By scRNA-seq analysis of embryonic human pancreas from post-conception weeks (PCW) 4 to 11, the number of early tip and trunk cells gradually increases from PCW4 to PCW7 (Ma et al. 2023). Concordantly, scRNA-seq analysis of developing human pancreas between gestational weeks GW8-12 shows that trunk progenitors constitute the majority of pancreatic cells (>75%) at GW8 and GW10, but their proportion decreases to <10% at GW12 (Olaniru et al. 2023).
Cell fate decision analysis based on scRNA-seq of developing mouse pancreas distinguishes between trunk-early cells, which branch into trunk-duct cells (ductal progenitors) or trunk-endocrine progenitors (that will give rise to endocrine progenitors) (Yu et al. 2019). Mathematical modeling of stable and transition cell states associated with pancreas development based on a core endogenous transcription factor (TF) network regulating acinar, ductal, and endocrine fates that includes PDX1, PTF1A, NKX6-1, SOX9, HES1, NGN3, ARX, and PAX4 TFs similarly predicts the existence of a stable trunk progenitor state in between a multipotent progenitor transition state and a trunk stable state, which is supported by available scRNA-seq data (Wang et al. 2020). A scRNA-seq analysis of embryonic human pancreas from post-conception weeks (PCW) 4 to 11 similarly distinguishes between early trunk and trunk cells, with increasing expression of HES4, DCDC2, and CFTR going from early trunk to ductal cells (Ma et al. 2023). A finer grained annotation of trunk cell states may be possible when more experimental data becomes available.
Trunk bipotent pancreatic progenitor cells are characterized by expression of the following markers:
Table of markers of pancreatic trunk progenitor cells. Marker (protein/RNA)Literature ReferenceCellMarker database – RNA/Protein (Hu et al. 2022)PanglaoDB – RNA (Franzén et al. 2019)FOXA2 (protein)Jennings et al. 2013 (protein: pancreatic trunk progenitor cells at CS19 and CS21);
Mamidi et al. 2018 (protein: pancreatic hESC-derived trunk progenitor cells);NANAHES1 (RNA)Mamidi et al. 2018 (RNA: hESC-derived trunk progenitors);
Olaniru et al. 2023 (RNA: trunk cells of human fetal pancreas GW8-12);NANAHNF1B (RNA)Olaniru et al. 2023 (RNA: trunk cells of human fetal pancreas GW8-12);
Ma et al. 2023 (RNA: trunk cells of human fetal pancreas PCW4-11);NANANKX6-1 (protein, RNA)Jennings et al. 2013 (protein: pancreatic trunk progenitor cells at CS19 and CS21);
Mamidi et al. 2018 (protein: pancreatic hESC-derived trunk progenitor cells);
Olaniru et al. 2023 (RNA: trunk cells of human fetal pancreas GW8-12);NANAPDX1 (protein)Jennings et al. 2013 (protein: pancreatic trunk progenitor cells at CS19 and CS21);
Mamidi et al. 2018 (protein: pancreatic hESC-derived trunk progenitor cells);NANASOX9 (protein)Jennings et al. 2013 (protein: pancreatic trunk progenitor cells at CS19 and CS21);
Mamidi et al. 2018 (protein: pancreatic hESC-derived trunk progenitor cells);NANAYAP1 (protein, RNA)Mamidi et al. 2018 (protein, RNA: hESC-derived pancreatic trunk progenitor cells);
Ma et al. 2023 (RNA: trunk cells of human fetal pancreas PCW4-11);NANA
Inputs: primary multipotent pancreatic progenitor cell
Outputs: pancreatic trunk bipotent progenitor cell
Positive regulators: (FN1 dimer, VTN) [extracellular region]
Inhibited by: (Laminin, Collagen) [extracellular region]
Where:
  (Laminin, Collagen) = any of Collagen fibres, Laminins
  Collagen fibres = any of Collagen type I fibre, Collagen type II fibre, Collagen type III fibre, Collagen type V fibre, Collagen type XI fibre, Collagen type XXIV fibre, Collagen type XXVII fibre
  Laminins = any of Laminin-1, Laminin-3, Merosin, Laminin-12, Laminin-4, Laminin-6, Laminin-7, Laminin-332, Laminin-8, Laminin-9, Laminin-14, Laminin-511, Laminin-11, Laminin-522
  Laminin-1 = complex of LAMC1, LAMB1, LAMA1
  Laminin-3 = complex of LAMC1, LAMB2, LAMA1
  Merosin = complex of LAMC1, LAMB1, LAMA2
  Laminin-12 = complex of LAMC3, LAMB1, LAMA2
  Laminin-4 = complex of LAMC1, LAMB2, LAMA2
  Laminin-6 = complex of LAMC1, LAMA3, LAMB1
  Laminin-7 = complex of LAMC1, LAMA3, LAMB2
  Laminin-332 = complex of LAMC2, LAMB3, LAMA3
  Laminin-8 = complex of LAMC1, LAMB1, LAMA4
  Laminin-9 = complex of LAMC1, LAMB2, LAMA4
  Laminin-14 = complex of LAMC3, LAMB2, LAMA4
  Laminin-511 = complex of LAMC1, LAMA5, LAMB1
  Laminin-11 = complex of LAMC1, LAMA5, LAMB2
  Laminin-522 = complex of LAMC2, LAMA5, LAMB2
  (FN1 dimer, VTN) = any of FN1 dimer, VTN
  FN1 dimer = complex of 2 FN1(32-2477)
References, PMID: 36513063, 25915126, 30737258, 30487608, 30629940, 28196600, 37660175, 20627083, 31980678, 26395141, 23630303
Follows, from another pathway: Duodeno-pancreatic endoderm cell produces primary multipotent pancreatic progenitor cell (in Developmental Lineage of Multipotent Pancreatic Progenitor Cells); Ventral foregut endoderm cell produces primary multipotent pancreatic progenitor cell (in Developmental Lineage of Multipotent Pancreatic Progenitor Cells)
Followed by: step 2

Step 2: Trunk bipotent pancreatic progenitor cell produces pancreatic ductal cell
Trunk bipotent pancreatic progenitor cells (bi-PPs) give rise to pancreatic ductal cells or they commit to the pancreatic endocrine lineage, producing pancreatic endocrine progenitors (Jennings et al. 2013, Mamidi et al. 2018, Olaniru et al. 2023, Ma et al. 2023, reviewed in Shih et al. 2013, Jennings et al. 2015). The ultimate fate of trunk bipotent pancreatic progenitors depends on their unique history of exposure to the extracellular matrix, with exposure to fibronectin and vitronectin favoring the ductal fate, and exposure to laminin and collagen favoring the endocrine fate (Mamidi et al. 2018).
By single cell RNA sequencing (scRNA-seq) analysis of embryonic human pancreas from post-conception weeks (PCW) 4 to 11, corresponding to gestation weeks GW6 to GW13, duct cells emerge after PCW10 (Ma et al. 2023). NOTCH signaling appears to play an important role in the commitment of trunk cells to the ductal lineage in developing human pancreas (Mamidi et al. 2018), with trunk cells committed to the ductal lineage expressing high levels of HES1 (Mamidi et al. 2018, Ma et al. 2023), HEY1 (Ma et al. 2023), and HES4 (Ma et al. 2023) transcripts. NOTCH signaling in the ductal lineage may be activated through NOTCH1, NOTCH2, and NOTCH3 receptors expressed by trunk and ductal cells and NOTCH ligands DLK1 and JAG1 expressed by fibroblasts and pericytes of the developing pancreas (Ma et al. 2023). ID4, expressed in human trunk cells, may contribute to HES4 upregulation (Ma et al. 2023). Other signaling pathways that likely contribute to differentiation of trunk cells into ductal cells are FGFR2 signaling and NTRK2 signaling (Ma et al. 2023). Trunk and duct cells express high levels of FGFR2, while its ligands FGF7 and FGF9 are expressed by fibroblasts and mesothelial cells (Ma et al. 2023). NTRK2 is also expressed by duct lineage cells, while its ligands NTF4 and BDNF are expressed by mesothelial cells and pericytes, respectively (Ma et al. 2023). As functional evidence linking FGF7, FGF9, BDNF and NTF4 to differentiation of trunk bipotent progenitors into pancreatic ductal cells is lacking, they are not explicitly annotated as regulators.
Pancreatic ductal cells are epithelial cells that line the pancreatic ducts. Pancreatic ducts, together with the pancreatic acini that consist of digestive enzyme-producing acinar cells, constitute the exocrine pancreas (reviewed in Kim and MacDonald 2002, Murtaugh and Melton 2003). Pancreatic ductal cells secrete a bicarbonate fluid that flushes acinar cell-secreted digestive enzymes from the pancreatic ducts into the duodenum, the starting portion of the small intestine (reviewed in Kim and MacDonald 2002, Murtaugh and Melton 2003; Salpeter and Dor 2006). Ducts connected to the acinar lumen have the smallest diameter (intercalated ducts), but their merging produces progressively larger intralobular and interlobular ducts (reviewed in Murtaugh and Melton 2003), finally forming the duct of Wirsung that drains ducts of the ventral pancreas through the major papilla of duodenum, and the duct of Santorini that drains the ducts of the dorsal pancreas through the minor papilla of duodenum (Arvanitakis, "Anatomy of the Pancreas", pp.91-99). Although there are indications that ductal cells lining ducts of different diameter exhibit some distinct features, including the existence in larger ducts of progenitor-like ductal cells positive for PDX1, BPMR1A (ALK3), and some (KRT19, CDH1, SOX9) but not other (CA2) ductal markers (Qadir et al. 2020, Doke et al. 2023, reviewed in Dominguez-Bendala et al. 2019), only a generic pancreatic ductal cell is annotated until more data becomes available. Organoids derived from pancreatic tissue express typical ductal markers, such as SOX9, KRT19, and MUC1, implying that progenitor potential is associated with a ductal phenotype (reviewed in Alvarez Fallas et al. 2021). Several studies suggest that adult pancreatic ductal cells may acquire a progenitor state in response to injury or inflammation (reviewed in Alvarez Fallas et al. 2021), and in mouse this process involves activation of WNT signaling (Huch et al. 2013).
Table of markers of pancreatic ductal cells. Marker (protein/RNA)Literature ReferenceCellMarker database – RNA/Protein (Hu et al. 2022)PanglaoDB – RNA (Franzén et al. 2019)ANXA1 (protein, RNA)Muraro et al. 2016 (RNA: ductal cells of adult human pancreas);
Qadir et al. 2020 (protein: ductal cell of adult human pancreas) NoNoANXA2 (protein, RNA)Vishwanatha et al. 1993 (protein: ductal cells of adult human pancreas);
Li et al. 2016 (RNA: ductal cells of adult human pancreas);
Muraro et al. 2016 (RNA: ductal cells of adult human pancreas);
Segerstolpe et al. 2016 (RNA: ductal cells of adult human pancreas);
Doke et al. 2023 (RNA: ductal cells of adult human pancreas);NoNoANXA3 (protein, RNA)Li et al. 2016 (RNA: ductal cells of adult human pancreas);
Muraro et al. 2016 (RNA: ductal cells of adult human pancreas);
Segerstolpe et al. 2016 (RNA: ductal cells of adult human pancreas);
Qadir et al. 2020 (protein: ductal cell of adult human pancreas);
Doke et al. 2023 (RNA: ductal cells of adult human pancreas);NoNoANXA4 (RNA)Li et al. 2016 (RNA: ductal cells of adult human pancreas);
Muraro et al. 2016 (RNA: ductal cells of adult human pancreas);
Segerstolpe et al. 2016 (RNA: ductal cells of adult human pancreas);
Lawlor et al. 2017 (RNA: ductal cells of adult human pancreas);
Olaniru et al. 2023 (RNA: ductal cells of developing human pancreas);NoYesANXA9 (RNA)Li et al. 2016 (RNA: ductal cells of adult human pancreas);
Muraro et al. 2016 (RNA: ductal cells of adult human pancreas);
Lawlor et al. 2017 (RNA: ductal cells of adult human pancreas);NoNoAQP1 (protein, RNA)Burghardt et al. 2003 (protein: ductal cells of adult human pancreas);
Li et al. 2016 (RNA: ductal cells of adult human pancreas);
Muraro et al. 2016 (RNA: ductal cells of adult human pancreas);
Segerstolpe et al. 2016 (RNA: ductal cells of adult human pancreas);
Venglovecz et al. 2018 (protein: ductal cells of adult human pancreas);
Doke et al. 2023 (RNA: ductal cells of adult human pancreas);NoYesCA2 (protein, RNA)Kumpulainen and Jalovaara 1981 (protein: ductal cells of adult human pancreas);
Lardon et al. 2008 (protein: ductal cells of adult human pancreas);
Li et al. 2016 (RNA: ductal cells of adult human pancreas);
Muraro et al. 2016 (RNA: ductal cells of adult human pancreas);NoNoCD74 (protein, RNA)Zhang et al. 2014 (protein: ductal cells of adult human pancreas);
Li et al. 2016 (RNA: ductal cells of adult human pancreas);
Muraro et al. 2016 (RNA: ductal cells of adult human pancreas);
Lawlor et al. 2017 (RNA: ductal cells of adult human pancreas);NoNoCFTR (protein, RNA)Marino et al. 1991 (protein: ductal cells of adult human pancreas);
Kulaksiz et al. 2001 (protein: ductal cells of adult human pancreas);
Danielsson et al. 2014. (protein: ductal cells of adult human pancreas);
Shik Mun et al. 2019 (protein: ductal cells of pediatric human pancreas);
Baron et al. 2016 (protein, RNA: ductal cell of adult human pancreas);
Li et al. 2016 (RNA: ductal cells of adult human pancreas);
Muraro et al. 2016 (RNA: ductal cells of adult human pancreas);
Segerstolpe et al. 2016 ((RNA: ductal cells of adult human pancreas);
Lawlor et al. 2017 ((RNA: ductal cells of adult human pancreas);
Doke et al. 2023 (RNA: ductal cells of adult human pancreas);
Olaniru et al. 2023 (RNA: ductal cells of developing human pancreas);
Ma et al. 2023 (RNA: ductal cells of embryonic human pancreas);
Mongia et al. 2024 (protein: ductal cells of adult human pancreas);NoYesCLDN10 (protein, RNA)Danielsson et al. 2014 (protein: ductal cells of adult human pancreas);
Muraro et al. 2016 (RNA: ductal cells of adult human pancreas);
Segerstolpe et al. 2016 (RNA: ductal cells of adult human pancreas);
Doke et al. 2023 (RNA: ductal cells of adult human pancreas);NoYesERICH5 (C8ORF47) (protein, RNA)Danielsson et al. 2014 (protein: ductal cells of adult human pancreas);
Muraro et al. 2016 (RNA: ductal cells of adult human pancreas);NoNoHNF1B (protein, RNA)Muraro et al. 2016 (RNA: ductal cells of adult human pancreas);
Rezanejad et al. 2018 (protein: ductal cells of adult human pancreas);
Martens et al. 2021 (protein: ductal cells of adult human pancreas);NoYesKRT7 (protein, RNA)Ramaekers et al. 1987 (protein: ductal cells of adult human pancreas);
Kasper et al. 1991 (protein: ductal cells of adult human pancreas);
Schüssler et al. 1992 (protein: ductal cells of adult human pancreas);
Real et al. 1993 (protein: ductal cells of human fetal pancreas);
Li et al. 2016 (RNA: ductal cells of adult human pancreas);
Muraro et al. 2016 (RNA: ductal cells of adult human pancreas);
Doke et al. 2023 (RNA: ductal cells of adult human pancreas);NoYesKRT17 (protein, RNA)Real et al. 1993 (protein: a small portion of ductal cells of human fetal pancreas);
Qadir et al. 2020 (protein: ductal cells of adult human pancreas);
Muraro et al. 2016 (RNA: ductal cells of adult human pancreas);NoNoKRT19 (protein, RNA)Kasper et al. 1991 (protein: ductal cells of adult, pediatric, neonatal, and fetal human pancreas);
Schüssler et al. 1992 (protein: ductal cells of adult human pancreas);
Real et al. 1993 (protein: ductal cells of human fetal pancreas);
Yao et al. 2004 (protein: ductal cells of fetal human pancreas);
Lardon et al. 2008 (protein: ductal cells of adult human pancreas);
Muraro et al. 2016 (RNA: ductal cells of adult human pancreas);
Segerstolpe et al. 2016 (RNA: ductal cells of adult human pancreas);
Lawlor et al. 2017 (RNA: ductal cells of adult human pancreas);
Qadir et al. 2020 (RNA: ductal cells of adult human pancreas);
Doke et al. 2023 (RNA: ductal cells of adult human pancreas);Yes (protein)YesKRT23 (protein)Muraro et al. 2016 (RNA: ductal cells of adult human pancreas);
Qadir et al. 2020 (protein: ductal cells of adult human pancreas);
Doke et al. 2023 (RNA: ductal cells of adult human pancreas);NoNoPROM1 (protein, RNA)Lardon et al. 2008 (protein, RNA: ductal cells of adult human pancreas for protein, culture of primary human ductal cells for RNA);
Immervoll et al. 2008 (protein: ductal cells of adult human pancreas);
Karbanová et al. 2008 (protein: ductal cells of adult human pancreas);
Shimizu et al. 2009 (protein: ductal cells of adult human pancreas);
Immervoll et al. 2011 (protein: ductal cells of adult human pancreas);
Li et al. 2016 (RNA: ductal cells of adult human pancreas);
Muraro et al. 2016 (RNA: ductal cells of adult human pancreas);
Lawlor et al. 2017 (RNA: ductal cells of adult human pancreas);Yes (RNA)NoSLC4A4 (protein, RNA)Abuladze et al. 1998 (protein: ductal cells od adult human pancreas);
Satoh et al. 2003 (protein: ductal cells of adult human pancreas);
Danielsson et al. 2014. (protein: ductal cells of adult human pancreas);
Muraro et al. 2016 (RNA: ductal cells of adult human pancreas);
Lawlor et al. 2017 (RNA: ductal cells of adult human pancreas);
Doke et al. 2023 (RNA: ductal cells of adult human pancreas);NoNoSOX9 (protein, RNA)Muraro et al. 2016 (RNA: ductal cells of adult human pancreas);
Rezanejad et al. 2018 (protein: ductal cells of adult human pancreas);
Qadir et al. 2020 (RNA: ductal cells of adult human pancreas);
Martens et al. 2021 (protein: ductal cells of adult human pancreas);NoNoTFPI2 (protein, RNA)Wojtukiewicz et al. 2003 (protein: ductal cells of adult human pancreas);
Li et al. 2016 (RNA: ductal cells of adult human pancreas);
Muraro et al. 2016 (RNA: ductal cells of adult human pancreas);
Lawlor et al. 2017 (RNA: ductal cells of adult human pancreas);NoNo
Pancreatic ductal cells show weak expression of PDX1 (Jennings et al. 2013) and PDX1 is therefore not annotated as a marker.
Pancreatic ductal cells do not express GATA4 and NKX6.1 (Jennings et al. 2013).
Annexins are a family of Ca2+-regulated membrane-binding proteins that are involved in cellular stress response (reviewed in Gerke et al. 2024). Several Annexin A family members, ANXA1, ANXA2, and ANXA3, have been identified as protein markers of human pancreatic ductal cells and confirmed as RNA markers of human pancreatic ductal cells by scRNA-seq (please refer to the table above). CFTR may be needed for ANXA1 protein stability (Bensalem et al. 2005). ANXA4 and ANXA9 have only been identified as RNA markers of pancreatic ductal cells by scRNA-seq (please refer to the table above). ANXA4 has also been reported as an RNA marker of acinar cells (Muraro et al. 2016). ANXA2 mRNA was reported to be differentially expressed in human trunk progenitor cells, too (Olaniru et al. 2023), and to be highly expressed in mouse trunk cells that are also MUC1-positive (Yu et al. 2019).
AQP1 (Aquaporin-1), a small plasma membrane channel exclusively permeable to water, mainly localizes to the apical membrane of human pancreatic ductal cells (Venglovecz et al. 2018), but can also localize to basolateral domain of ductal cells (Burghardt et al. 2003). AQP1 expression was reported to decline with distance along the small interlobular ducts and to not be detectable in larger interlobular ducts (Burghardt et al. 2003). AQP1 was also reported to be expressed in centroacinar cells (Burghardt et al. 2003), a poorly characterized cell type that localizes to the acino-ductal boundaries.
CA2 (also known as CAII or Carbonic anhydrase 2 or Carbonic anhydrase C) is a protein marker (Kumpulainen and Jalovaara 1981; Lardon et al. 2008) and RNA marker (Li et al. 2016; Muraro et al. 2016) of pancreatic ductal cells. CA2 catalyzes the reversible hydration of carbon dioxide, generating bicarbonate, which is secreted by pancreatic ductal cells to increase luminal pH and prevent the activation of acinar cell-secreted digestive enzymes before their delivery to the duodenum (reviewed in Dominguez-Bendala et al. 2019).
CD74 (HLA class II histocompatibility antigen gamma chain) protein is involved in antigen presentation, serves as a receptor for macrophage migration inhibitory factor and Helicobacter pylori, and is involved in inflammation and carcinogenesis in the gastrointestinal tract (reviewed in Beswick and Reyes 2009). In normal adult human pancreas, CD74 protein is observed in ductal cells, and it is overexpressed in pancreatic ductal adenocarcinoma (PDAC) (Zhang et al. 2014).
CLDN10 (claudin-10), a component of tight junctions, has been reported as an RNA marker (Muraro et al. 2016; Segerstolpe et al. 2016; Doke et al. 2023) and a protein marker (Danielsson et al. 2014) of human pancreatic ductal cells, possibly restricted to the epithelium of intercalated ducts. An immunohistochemical study of mouse pancreas reports that CLDN10 is mostly expressed on the apical surface of acinar cells (Qu et al. 2015).
CFTR (Cystic fibrosis transmembrane conductance regulator) is a protein that, in the pancreas, is specifically expressed on the apical surface of proximal duct epithelial cells (Marino et al. 1991, Kulaksiz et al. 2001, Shik Mun et al. 2019), where its function in cAMP-regulated chloride and bicarbonate transport plays a key role in normal pancreatic secretory function (reviewed in Kunzelmann et al. 2017). By scRNA-seq and immunohistochemistry, there is a spatial separation between pancreatic ductal cells that express CFTR and those that express MUC1 in both human and mouse pancreas (Baron et al. 2016). MUC1, however, is not consistently used as a marker of ductal cells and is therefore not annotated, similar to other mucin family members.
ERICH5 (C8ORF47) is a poorly characterized protein identified as differentially expressed at the mRNA level in the exocrine pancreas (Danielsson et al. 2014) and pancreatic ductal cells (Muraro et al. 2016), and confirmed as a protein marker of pancreatic ductal cell membranes both in intercalated and interlobular ducts (Danielsson et al. 2014). ERICH5 has been identified as a substrate for protein N-myristoyltransferases NMT1 and NMT2 (Su et al. 2021).
HNF1B transcription factor is expressed in the majority of human pancreatic ductal cells by immunohistochemistry, albeit high levels are detectable only in a small percentage of adult ductal cells (Rezanejad et al. 2018; Martens et al. 2021). By scRNA-seq, HNF1B has been identified as differentially expressed in a single study (Muraro et al. 2016).
Keratins that are well-established protein markers of normal pancreatic ductal epithelium cells include KRT7 (Keratin-7) (Ramaekers et al. 1987; Kasper et al. 1991; Schüssler et al. 1992; Real et al. 1993) and KRT19 (Keratin-19) (Kasper et al. 1991; Schüssler et al. 1992; Real et al. 1993; Yao et al. 2004; Lardon et al. 2008). scRNA-seq studies confirmed KRT7 (Li et al. 2016; Muraro et al. 2016; Doke et al. 2023) and KRT19 (Muraro et al. 2016; Segerstolpe et al. 2016; Lawlor et al. 2017; Doke et al. 2023) as markers of pancreatic ductal cells at the mRNA level. The role of KRT17 (keratin-17), identified as a protein marker (Real et al. 1993; Qadir et al. 2020) and an RNA marker (Muraro et al. 2016) of pancreatic ductal cells, is less established.
PROM1 (also known as Prominin-1 or CD133) is an RNA marker (Lardon et al. 2008; Li et al. 2016, Muraro et al. 2016, Lawlor et al. 2017) and protein marker (Lardon et al. 2008; Immervoll et al. 2008; Karbanová et al. 2008; Shimizu et al. 2009; Immervoll et al. 2011) of human pancreatic ductal cells, predominantly localizing to the apical surface of ductal cells (Immervoll et al. 2008; Immervoll et al. 2011).
SLC4A4 (also known as Electrogenic sodium bicarbonate cotransporter 1 or Sodium bicarbonate cotransporter or NBC1 or NBCE1), an intracellular pH regulator, is a protein marker of pancreatic ductal cells (Abuladze et al. 1998, Satoh et al. 2003) and was also confirmed as an RNA marker (Muraro et al. 2016, Lawlor et al. 2017; Doke et al. 2023). In pancreatic duct cells, SLC4A4 is activated by cystic fibrosis transmembrane conductance regulator (CFTR) and plays an important role in HCO3- secretion (reviewed in Soleimani and Burnham 2001).
SOX9 transcription factor, a marker of pancreatic progenitor cells, continues to be detectable in over half of adult human pancreatic ductal cells by immunohistochemistry, albeit high levels are detectable only in a small percentage of adult ductal cells (Rezanejad et al. 2018; Martens et al. 2021). Only one scRNA-seq study has identified SOX9 as differentially expressed in adult pancreatic ductal cells (Muraro et al. 2016).
TFPI2 (also known as Tissue factor pathway inhibitor 2, or Placental protein 5, or PP5) is a secreted protease inhibitor identified as an RNA marker of pancreatic ductal cells by scRNA-seq (Li et al. 2016; Muraro et al. 2016, Lawlor et al. 2017). TFPI2 protein was found to be expressed in normal pancreatic ductal cells by immunohistochemistry (Wojtukiewicz et al. 2003). By electron microscopy, TFPI2 can be seen on the surface of the endoplasmic reticulum, probably during posttranslational processing in the secretory pathway (Udagawa et al. 2002). In PDAC, the TFPI2 gene is frequently silenced through promoter hypermethylation (Sato et al. 2005).
Potential pancreatic ductal cell markers that have only been identified at the RNA level in at least three scRNA-seq studies, but whose involvement in normal ductal cell biology is unknown or has been contradicted by other studies or are thought to be ubiquitous have been excluded. They may be included in the future if more information becomes available.
Some of these potential scRNA-seq-based markers were previously implicated in the function of other pancreatic cell types rather than ductal.
AKAP7 (also known as AKAP18) is highly expressed in human brain and pancreas (Fraser et al. 1998). AKAP7 serves as a protein kinase A (PKA) anchoring protein and may act to increase cAMP-responsive Ca2+ currents at the plasma membrane (Fraser et al. 1998, Smith et al. 2018). AKAP7 splicing isoforms were shown to have different effects, either stimulatory or inhibitory, on insulin secretion from pancreatic beta cell lines RINm5F (Fraser et al. 1998) and INS-1E (Josefsen et al. 2010), but their role in pancreatic ductal cells has not been investigated.
The AMBP gene produces three protein products: alpha-1-microglobulin (A1M), bikunin, (Inter-alpha-trypsin inhibitor light chain or ITI-LC) and trypstatin, where a single peptide, called alpha-1-microgolobulin-bikunin precursor is cleaved in the Golgi into A1M and bikunin, (reviewed in Bergwik et al. 2021). In mast cells trypstatin is released by an additional cleavage of bikunin (Itoh et al. 1994). AMBP protein products serve as inhibitors of several proteases, including trypsin (Itoh et al. 1994, reviewed in Bergwik et al. 2021). Bikunin is immunohistochemically detected on the surface of human pancreatic acinar cells where it is thought to play a role in preventing autodigestion by exocrine cells (Itoh et al. 1996). No immunostaining for bikunin is observed on the surface of ductal and endocrine cells (Itoh et al. 1996) and secretion of bikunin by pancreatic ductal cells has not been reported.
DEFB1 (also known as human beta defensin-1 or hBD1) is, by RNA in situ hybridization, expressed in human adult acinar and not ductal cells (Schnapp et al. 1998).
Plasma protease inhibitors SERPINA1, SERPINA5, and SERPING1 are known to be mainly produced by hepatocytes, and while small amounts can be produced by epithelial cells, their production has not been attributed to pancreas (reviewed in Janciauskiene et al. 2024). SLPI (also known as secretory leucocyte protease inhibitor) was reported to be expressed in human pancreatic beta cells (Nyström et al. 1999).
Other potential scRNA-seq-based markers of pancreatic ductal cells have previously been associated with pancreatic cancer or with pancreatitis.
ALDH1A3 (Aldehyde dehydrogenase family 1 member A3), which catalyzes NAD-dependent oxidation of aldehyde substrates (Moretti et al. 2016), has been identified as a beta cell de-differentiation marker in human pancreatic cancer (Tsuchiya et al. 2022), and in mice during diet-induced obesity and dysglycemia (Tersey et al. 2018), and is highly expressed in pancreatic cancer cell lines and tumor tissue (Jia et al. 2013).
BICC1 (Protein bicaudal C homolog 1), is an RNA-binding protein that regulates cytosolic mRNAs and is implicated in stemness and chemotherapy resistance in pancreatic ductal adenocarcinoma (PDAC) (Sun et al. 2024). CD9 (tetraspanin) protein, involved in integrin signaling, cell adhesion and migration (reviewed in Powner et al. 2011) was reported to be a marker of pancreatic ductal adenocarcinoma (PDAC) stem cells, but its expression in normal pancreatic cell types has not been characterized.
CD9 expression is also characteristic of immature human endocrine progenitors (Morisseau et al. 2023), and CD9 was also reported as a marker of a subpopulation of human pancreatic beta cells (Dorrell et al. 2016).
CEACAM7 (Carcinoembryonic antigen-related cell adhesion molecule 7) protein is expressed at a low level in a very small number of cells in the normal pancreas (Raj et al. 2021, Dhasmana et al. 2024), on the apical surface of isolated ductal epithelial cells (Schölzel et al. 2000), and is overexpressed in PDAC (Raj et al. 2021, Dhasmana et al. 2024).
CCN2 (CTGF), by RNA in situ hybridization, is not expressed in normal ductal and acinar pancreatic cells of the adult human pancreas, only in remaining ductal and acinar cells during acute necrotizing pancreatitis (di Mola et al. 2002).
CCN1 (CY61), was identified as a protein involved in disruption of normal pancreatic islet architecture and progression of pancreatic neuroendocrine tumors (Huang et al. 2016).
COL18A1, Collagen alpha-1(XVIII) chain, whose cleavage product is Endostatin, is a part of the extracellular matrix and thought to be stroma-derived (Franklin et al. 2015). COL18A1 serves as a marker of pancreatic ductal adenocarcinoma (PDAC) progression, and is involved in angiogenesis (Franklin et al. 2015).
CTSH (cathepsin H), by immunohistochemistry, is highly expressed in ductal and other pancreatic cell types, including endocrine cells (Im et al. 1989).
CXCL1 and CXCL6 are inflammation-related cytokines that are highly expressed in pancreatic ductal adenocarcinoma and at a low level in normal pancreatic ducts (Saxena et al. 2022).
DAB2 is barely or not detectable in normal ductal and acinar cells, and is overexpressed in primary PDAC (Huang et al. 2001).
EDN1 (also known as endothelin-1 or ET-1) is a part of the inflammatory infiltrate in chronic pancreatitis and in a rat model of chronic pancreatitis, but is not expressed in ductal cells of non-inflamed pancreas (Kakugawa et al. 1996).
FLNA (also known as filamin-A) is only expressed in chronic pancreatitis according to proteomic analysis of formalin-fixed paraffin-embedded human pancreatic tissue (Paulo et al. 2012).
ITGB1 (also known as Integrin beta-1) is overexpressed in human pancreatic cancer, with low levels in normal tissue (by Liu et al. 2020), and unknown relevance to normal ductal cells.
LGALS4 (also known as Galectin-4 or Gal-4) mRNA is expressed at a higher level in PDAC compared to normal pancreatic ducts and LGLAS4 protein is undetectable in normal ducts compared to PDAC (Lidström et al. 2023).
MMP7 (also known as Matrilysin or Matrix metalloproteinase-7) mRNA is detectable in ~ 30% of normal pancreas specimens and ~90% of pancreatic cancers by Northern blotting (Bramhall et al. 1997), but the protein is never detected in normal pancreas by immunohistochemistry (Crawford et al. 2002).
NEURL3 is a marker of pancreatitis or pancreatic injury (Dunbar et al. 2024).
ONECUT2 was reported to not be expressed in normal acinar and ductal cells but only in neoplastic and metaplastic cells (Schlesinger et al. 2020).
S100A14 and S100A16 are overexpressed in pancreatic cancer compared to normal pancreas at both mRNA and protein levels (Li et al. 2021), but specific expression in ductal cells was not examined.
SPP1 (also known as osteopontin) protein is not detectable in normal human ductal cells, but is expressed in chronic pancreatitis (Nakamura et al. 2002, Takada et al. 2009), and might be a marker of murine ductal cells (Kilic et al. 2006).
UGT2A3 (also known as UDP-glycosyltransferase 2A3) mRNA is highly expressed in PDAC (Hu et al. 2021), but its relevance to normal pancreas is unknown.
TSPAN8 (also known as Tetraspanin-8) expression in normal pancreas is not excluded, but it is primarily expressed on the surface of PDAC cells (Schäfer et al. 2021).
VTCN1 (also known as B7H4 or V-set domain-containing T-cell activation inhibitor 1) shows low level protein expression in normal pancreas and high in PDAC (Awadallah et al. 2008). In normal human pancreas, VTCN1 protein level is higher in beta-cells than in exocrine pancreas (Cheung et al. 2014)), but no specific data on protein expression in pancreatic ductal cells is available.
WFDC2 (also known as WAP four-disulfide core domain protein 2, or WAP5 or HE4) is frequently overexpressed in PDAC (O’Neal et al. 2013), but data on specific expression in normal pancreatic ductal cells is lacking).
Some of the scRNA-seq-based putative markers have been excluded based on their more generic function in ubiquitous cellular processes.
CAV2 (Caveolin-2) is one of the markers of caveolae, flask-shaped or spherical invaginations of the plasma membrane, considered to be a subtype of lipid rafts (reviewed in Stan 2005).
CCND1 and GMNN were excluded as generic cell cycle genes.
CLDN1 (claudin-1), a major component of tight junctions, is widely expressed but, by immunohistochemical staining, more highly in human acinar than ductal cells (Tsukahara et al. 2005).
CDH1 (E-cadherin) is a component of adherens junctions in various epithelial cells, while EPCAM is likely associated with tight junctions in epithelial cells. By immunohistochemical analysis of adult human pancreas, EPCAM is expressed throughout the pancreas and not colocalized to a specific cell population, while CDH1 expression is the most prominent in the islets of Langerhans (Seeberger et al. 2009).
Finally, some potential scRNA-seq-identified markers of pancreatic ductal cells have been excluded because their relevance for pancreas in general is unknown. This is the case for DCDC2, GYPC (also known as Glycophorin C), IFITM2 (also known as Interferon-induced transmembrane protein 2), LITAF (also known as Lipopolysaccharide-induced tumor necrosis factor-alpha factor), NUAK2, PDLIM3, PLPP2 (also known as Phospholipid phosphatase 2 or PPAP2C), RHPN2 (also known as Rhophilin-2) TNFAIP2 (also known as Tumor necrosis factor alpha-induced protein 2), and TPM1 (also known as Tropomyosin alpha-1 chain), and several genes whose transcripts have been previously detected in the pancreas by Northern blotting, such as GSTM4 (also known as Glutathione S-transferase Mu 4) (Comstock et al. 1993), HSD17B2 (also known as 17-beta-hydroxysteroid dehydrogenase type 2) (Casey et al. 1994), LIPH (also known as Lipase member H) (Jin et al. 2002), and OCC1 (Overexpressed in colon carcinoma 1 protein, also known as C12ORF75) (Pibouin et al. 2002).
Inputs: pancreatic trunk bipotent progenitor cell
Outputs: PDEC
Positive regulators: (FN1 dimer, VTN) [extracellular region]
Inhibited by: (Laminin, Collagen) [extracellular region]
References, PMID: 36513063, 34503303, 12213196, 30487608, 37660175, 21428940, 28732801, 18651220, 23630303, 19079324, 30455320, 30502039, 26625209, 35141005, 34530774, 24053169, 23909279, 11945080, 26395141, 33674603, 38383560, 21411814, 29812970, 7962560, 34330784, 27399229, 18261235, 2559067, 15133852, 19533806, 27864352, 16518820, 26691212, 7686885, 12045257, 37898119, 11406647, 27667365, 12876637, 34956690, 34543699, 24045232, 1917582, 36828119, 16214243, 39674387, 8783339, 18376314, 38702321, 27693023, 37698079, 28247862, 32908137, 19896945, 18192867, 19786935, 12444017, 1372155, 15693851, 9545239, 12801959, 8269629, 8349586, 11890990, 35934795, 2436934, 22015969, 25524936, 36478037, 12142743, 16014420, 29478894, 38896624, 31311920, 18645205, 33746781, 7508921, 9875146, 9349239, 9651366, 30050452, 1713921, 24463084, 31685994, 10666389, 31711924, 30737258, 27667667, 23084584, 38678961, 8889810, 24326367, 6781974, 33479048, 11444148, 14570564, 10704052, 11562789, 12200159, 25546435, 15592528, 17141061, 27759097, 11753043, 32354994

Members (13): FN1, LAMA1, LAMA2, LAMA3, LAMA4, LAMA5, LAMB1, LAMB2, LAMB3, LAMC1, LAMC2, LAMC3, VTN